MNXR185151: 1,8-cineole 2-endo-monooxygenase

Reaction: Oxidized-flavodoxins (MNXM1105930) + 2-exo-hydroxy-1,8-cineole (MNXM1108171) + H2O (WATER) = Reduced-flavodoxins (MNXM1107626) + 1,8-cineole (MNXM734504) + O2 (MNXM735438)
Not balanced or not checked.
Compounds:
- Oxidized-flavodoxins (MNXM1105930; seedM:cpd27758)
- 2-exo-hydroxy-1,8-cineole (MNXM1108171; chebi:16271), C10H18O2, charge 0, SMILES CC1(C)O[C@]2(C)CC[C@H]1C[C@@H]2O
- H2O (WATER; mnx:WATER), H2O, charge 0, SMILES [H]O[H]
- Reduced-flavodoxins (MNXM1107626; seedM:cpd28083)
- 1,8-cineole (MNXM734504; chebi:27961), C10H18O, charge 0, SMILES CC1(C)O[C@]2(C)CC[C@H]1CC2
- O2 (MNXM735438; chebi:15379), O2, charge 0, SMILES O=O
EC numbers: 1.14.14.133 (1,8-cineole 2-endo-monooxygenase)

The same reaction in each source database:
- ModelSEED rxn43438: O2 + 2 H+ + 1,8-Cineol + Reduced-flavodoxins = H2O + 2-endo-hydroxy-1,8-cineole + Oxidized-flavodoxins
